Intravenous Immunoglobulin in Kawasaki Disease—Evolution and Pathogenic Mechanisms
Intravenous Immunoglobulin in Kawasaki Disease—Evolution and Pathogenic Mechanisms. Pallavi L. Nadig, et al. Diagnostics (Basel). 2023 Jul;13(14):2338. PMC10378342, F2

Immunomodulatory effect of IVIg on the humoral arm of the innate immune system and on inflammasome. NF-κB (Nuclear factor kappa B) signaling pathway is activated by the binding of ligands to PRR, TNFR, and IL-1R. Activation of this cascade leads to activation of kinase (IKK), which causes phosphorylation IkB-α, which releases NF-κB, which then translocates to the nucleus and regulates gene transcription of various cytokines, including NLRP3 (priming signal). The activation signal for inflammasome activation comes from either the binding of PAMPs/DAMPs onto PRRs or the damage signal from mitochondria. Upon activation, the NLRP3 complex assembles, causing the conversion of procaspase to active caspase and IL-1B and IL-18. IVIg inhibits the pathway at various steps, as indicated by dotted lines. PRR: patterned recognition receptor; TNFR: tumor necrosis factor receptor; IL-1R: interleukin-1 receptor; PAMPs: pathogen-associated molecular patterns; DAMPs: damage-associated molecular pattern; IVIg: intravenous immunoglobulin.

Text mining of the figure suggests these Homo sapiens genes: TRAF5, NLRP3, IL1B, IL18
